FEZF2: pathway-derived functional interactions
Reactome functional interaction network. Organism: Homo sapiens.

FEZF2 is acted on by [expression control] CTBP2, SUZ12, TCF12.